A KEGG ortholog group

Reactions catalysed
  Butanoyl-CoA + FAD <=> FADH2 + Crotonoyl-CoA (R01175)
  Palmitoyl-CoA + FAD <=> trans-Hexadec-2-enoyl-CoA + FADH2 (R01279)
  Octanoyl-CoA + FAD <=> trans-Oct-2-enoyl-CoA + FADH2 (R03777)
  Lauroyl-CoA + FAD <=> 2-trans-Dodecenoyl-CoA + FADH2 (R03857)
  Tetradecanoyl-CoA + FAD <=> trans-Tetradec-2-enoyl-CoA + FADH2 (R03990)
  Hexanoyl-CoA + FAD <=> trans-Hex-2-enoyl-CoA + FADH2 (R04751)
  Decanoyl-CoA + FAD <=> trans-Dec-2-enoyl-CoA + FADH2 (R04754)
  OPC8-CoA + FAD <=> trans-2-Enoyl-OPC8-CoA + FADH2 (R07888)
  OPC6-CoA + FAD <=> trans-2-Enoyl-OPC6-CoA + FADH2 (R07892)
  OPC4-CoA + FAD <=> trans-2-Enoyl-OPC4-CoA + FADH2 (R07896)
  (6Z,9Z,12Z,15Z,18Z,21Z)-Tetracosahexaenoyl-CoA + Oxygen <=> (2E,6Z,9Z,12Z,15Z,18Z,21Z)-Tetracosaheptaenoyl-CoA + Hydrogen peroxide (R07934)
  (6Z,9Z,12Z,15Z,18Z)-Tetracosapentaenoyl-CoA + Oxygen <=> (2E,6Z,9Z,12Z,15Z,18Z)-Tetracosahexaenoyl-CoA + Hydrogen peroxide (R07950)
  Propanoyl-CoA + Oxygen <=> Propenoyl-CoA + Hydrogen peroxide (R12356)

Pathways
  Fatty acid degradation (map00071)
  beta-Alanine metabolism (map00410)
  alpha-Linolenic acid metabolism (map00592)
  Propanoate metabolism (map00640)
  Biosynthesis of unsaturated fatty acids (map01040)
  Metabolic pathways (map01100)
  Biosynthesis of secondary metabolites (map01110)
  Carbon metabolism (map01200)
  Fatty acid metabolism (map01212)
  PPAR signaling pathway (map03320)
  cAMP signaling pathway (map04024)
  Peroxisome (map04146)
  Peroxisome - yeast (map04149)
  Alcoholic liver disease (map04936)

Modules
  Malonate semialdehyde pathway, propanoyl-CoA => acetyl-CoA (M00013)
  beta-Oxidation (M00087)
  Jasmonic acid biosynthesis (M00113)
  beta-Oxidation, peroxisome, VLCFA (M00861)

Diseases
  Peroxisomal beta-oxidation enzyme deficiency (H00407)
  Peroxisomal acyl-CoA oxidase deficiency (H02096)
  Mitchell syndrome (H02908)

Functional classification
  Enzymes > 1. Oxidoreductases > 1.3  Acting on the CH-CH group of donors > 1.3.3  With oxygen as acceptor > 1.3.3.6  this ortholog

Name of this ortholog: acyl-CoA oxidase
KEGG ortholog K00232
Symbol: ACOX1_3, POX1
EC: 1.3.3.6

Genes in model organisms
  Homo sapiens (human): ACOX1, ACOX3
  Mus musculus (house mouse): Acox1, Acox3
  Drosophila melanogaster (fruit fly): CG17544, CG4586, ACOX1, Acox3, Acox57D-p, Acox57D-d
  Caenorhabditis elegans (nematode): acox-1.5, acox-1.1, acox-1.2, acox-1.3, acox-1.4, acox-3, acox-1.6
  Saccharomyces cerevisiae (budding yeast): POX1
  Arabidopsis thaliana (thale cress): ACX3, ACX6, ACX5, AT3G06690, ACX4, ACX1, ACX2
  Rattus norvegicus (rat): Acox1, Acox3
  Danio rerio (zebrafish): acox3, acox1
  Oryza sativa japonica (Japanese rice): 4324062, 4337904, 4339846, 4340972, 4340976, 4340986, 4350881

Cross-references
  COG: COG1960
  GO: 0003997

References
  Oaxaca-Castillo D et al. Biochemical characterization of two functional human liver acyl-CoA oxidase isoforms 1a and 1b encoded by a single gene. Biochem Biophys Res Commun 360:314-9 (2007) doi:10.1016/j.bbrc.2007.06.059
  Vanhooren JC et al. Evidence for the existence of a pristanoyl-CoA oxidase gene in man. Biochem J 325 ( Pt 3):593-9 (1997) PMID:9271077
